Transfer of phospho-N-acetylmuramoyl-pentapeptide: reactions of human microbiome metabolites

Source: MiMeDB, the Microbial Metabolites Database

Reactions (main precursor => main product):
UDP-N-acetyl-α-D-muramoyl-L-alanyl-γ-D-glutamyl-meso-2,6-diaminopimeloyl-D-alanyl-D-alanine => Uridine 5'-monophosphate; enzyme: Phospho-N-acetylmuramoyl-pentapeptide-transferase; found in 1 microbe, among them Escherichia coli; source PathBank
N-Acetylmuramoyl-L-alanyl-D-glutamyl-L-lysyl-D-alanyl-D-alanine-diphosphoundecaprenyl-N-acetylglucosamine => Uridine 5'-monophosphate; enzyme: Phospho-N-acetylmuramoyl-pentapeptide-transferase; found in 1 microbe, among them Escherichia coli; source PathBank